Relations of Homo sapiens OR7E12P in Comparative Toxicogenomics Database, through Pathway Commons

OR7E12P is affected by isotretinoin [PMID 20436886]; rotenone [PMID 29955902].